Pectin degradation pathways in Paenarthrobacter sp
Genomic Analysis of Paenarthrobacter sp. FR1 Reveals Its Marine-Adapted Pectin-Degrading System and Ecological Role in Carbon Cycling. Zulfira Anwar, et al. Microorganisms. 2026 Jan;14(1). PMC12844168, F5

Pectin degradation pathways in Paenarthrobacter sp. FR1. Abbreviations: IM, inner membrane; OM, outer membrane; CE8, pectin methylesterase, CE12, rhamnogalacturonan acetylesterase, PL1, pectin lyase, PL11, rhamnogalacturonan lyase, GH28, endorhamnogalacturonase, GH78, α-L-rhamnosidase, GH43, α-L-arabinofuranosidase, GH2, β-galactosidase, GH51, α-L-arabinofuranosidase, GH35, β-galactosidase
